Reaction catalysed:
- 7,8-dihydroneopterin 3'-triphosphate = glycolaldehyde triphosphate + 6-hydroxymethyl-7,8-dihydropterin
Rhea reactions: 7,8-dihydroneopterin 3'-triphosphate = glycolaldehyde triphosphate + 6-hydroxymethyl-7,8-dihydropterin (RHEA:52772)

This is EC 4.1.2.60, dihydroneopterin triphosphate aldolase.
Class: Lyases (EC 4.-.-.-) > Carbon-carbon lyases (EC 4.1.-.-) > Aldehyde-lyases (EC 4.1.2.-)
Comments:
- The enzyme, which participates in a pathway for folate biosynthesis, is found in the Stramenopiles, a large group that includes oomycetes, various microalgae and brown algae, as well as in several bacterial phyla.
- It provides a bypass mechanism compensating for the lack of EC 4.1.2.25.
- In the malaria parasite Plasmodium falciparum the enzyme is bifunctional and also catalyzes the activity of EC 4.2.3.12. cf. EC 4.1.2.59.
